Organism: Homo sapiens

Regulation collected from pathway and interaction resources:
1. DFFB (DNA fragmentation factor subunit beta) acts on [this gene product] [ACSN, BioGRID, HINT, HPRD, HuRI, IntAct, SPIKE; PMID 9108473, 9422506, 10527860, 15572351, 11371636, 17353931, 19882353, 33961781, 10409614, 10527861, 10932250, 32296183, 17145710]
2. CASP3 (Caspase-3) inhibits (majority of sources) or activates [this gene product] [ACSN, CA1, Cui2007, HINT, HPRD, InnateDB, KEGG, Lit-BM-17, Macrophage, SIGNOR, SPIKE, Wang; PMID 9108473, 9422506, 12655299, 9422513, 11406587, 18723680, 11752060, 25241761, 9786842, 16189514]
3. GZMB (Granzyme B) inhibits [this gene product] [HPRD, HPRD-phos, InnateDB, KEGG; PMID 11406587, 17283187]
4. ATM (Serine-protein kinase ATM) acts on [this gene product] [SPIKE; PMID 17525332]
5. ATR (Serine/threonine-protein kinase ATR) acts on [this gene product] [SPIKE; PMID 18077418]
6. CAD (Multifunctional protein CAD) activates [this gene product] [Cui2007, SPIKE, Wang; PMID 17353931]
7. CASP3 complex activates [this gene product] [SIGNOR; PMID 9108473]
8. CASP7 (Caspase-7) inhibits (majority of sources) or activates [this gene product] [Cui2007, HPRD, SPIKE, Wang; PMID 10318789]
9. Signalling regulators without a cited paper, each activates [this gene product]: CASP6 [Cui2007, Wang]
10. MYC (Myc proto-oncogene protein) induces transcription of [this gene product] [DoRothEA-A, ExTRI, HTRI, HTRIdb, NTNU.Curated, RegNetwork, TRED, DoRothEA confidence A; PMID 12747840, 18500556]
11. MYCN (N-myc proto-oncogene protein) induces transcription of [this gene product] [ExTRI, NTNU.Curated; PMID 18500556]
12. SMARCA4 (SWI/SNF-related matrix-associated actin-dependent regulator of chromatin subfamily A member 4) regulates transcription of [this gene product] [PAZAR; PMID 19505939]
13. Cleavage at Asp117 by GZMB [HPRD; PMID 11406587]
14. Cleavage at Asp224 by GZMB [HPRD; PMID 11406587]
15. Binding partners, no direction known: DAXX [Cui2007, Wang]; EWSR1 [HPRD, SPIKE; PMID 16189514, 16713569]; FADD [Cui2007, Wang]; FAS [Cui2007, Wang]; NECAB2 [HPRD, SPIKE; PMID 16189514, 16713569]; RIPK1 [Cui2007, Wang]; STRN4 [HPRD, SPIKE; PMID 16169070]; TNFRSF1A [Cui2007, Wang]; TRADD [Cui2007, Wang]; YWHAG [DOMINO, HINT, HPRD, SPIKE; PMID 15324660, 17353931, 17145710]; YWHAZ [DOMINO, HINT, HPRD, SPIKE; PMID 15324660, 17353931, 17145710]

Intercellular roles and location: intracellular

Target: DFFA
Identifier: O00273
Protein name: DNA fragmentation factor subunit alpha